iJR904: Membrane Lipid Metabolism
Organism: Escherichia coli str. K-12 substr. MG1655
25 reactions and 27 genes.

reaction | equation | compartment | EC | gene rule | PMID
FAO1: Fatty acid oxidation (tetradecanoate) | ATP + 7 CoA + 6 FAD + 6 H2O + 6 NAD+ + Tetradecanoate (n-C14:0) -> 7 Acetyl-CoA + AMP + 6 FADH2 + 6 H+ + 6 NADH + Diphosphate | cytosol | - | fadD and fadA and fadE and fadB | -
ACACT1r: Acetyl-CoA C-acetyltransferase | 2 Acetyl-CoA <-> Acetoacetyl-CoA + CoA | cytosol | 2.3.1.9 | atoB | -
ACCOAC: Acetyl-CoA carboxylase | Acetyl-CoA + ATP + Bicarbonate <-> ADP + H+ + Malonyl CoA + Phosphate | cytosol | 6.4.1.2 | accA and accB and accC and accD | -
MCOATA: Malonyl-CoA-ACP transacylase | Acyl carrier protein + Malonyl CoA <-> CoA + Malonyl-[acyl-carrier protein] | cytosol | 2.3.1.85, 2.3.1.86, 2.3.1.0, 2.3.1.39, 2.3.1.- | fabD | -
C120SN: Fatty acid biosynthesis (n-C12:0) | Acetoacetyl-ACP + 14 H+ + 4 Malonyl-[acyl-carrier protein] + 10 NADPH -> 4 Acyl carrier protein + 4 CO2 + Dodecanoyl-ACP (n-C12:0ACP) + 5 H2O + 10 NADP+ | cytosol | - | (fabZ and fabF and fabG and fabI) or (fabB and fabZ and fabG and fabI) or (fabB and fabA and fabG and fabI) or (fabA and fabF and fabG and fabI) | -
ACOATA: Acetyl-CoA ACP transacylase | Acyl carrier protein + Acetyl-CoA <-> Acetyl-ACP + CoA | cytosol | 2.3.1.180, 2.3.1.85, 2.3.1.86, 2.3.1.179, 2.3.1.-, 2.3.1.38, 2.3.1.41 | fabH | -
KAS14: Beta-ketoacyl-ACP synthase | Acetyl-ACP + H+ + Malonyl-[acyl-carrier protein] -> Acyl carrier protein + Acetoacetyl-ACP + CO2 | cytosol | 2.3.1.180, 2.3.1.85, 2.3.1.86, 2.3.1.179, 2.3.1.-, 2.3.1.41 | fabF or fabB | -
C140SN: Fatty acid biosynthesis (n-C14:0) | Acetoacetyl-ACP + 17 H+ + 5 Malonyl-[acyl-carrier protein] + 12 NADPH -> 5 Acyl carrier protein + 5 CO2 + 6 H2O + Myristoyl-ACP (n-C14:0ACP) + 12 NADP+ | cytosol | - | (fabZ and fabB and fabG and fabI) or (fabB and fabA and fabG and fabI) or (fabA and fabF and fabG and fabI) or (fabZ and fabF and fabI and fabG) | -
PASYN_EC: Phosphatidic acid synthase (Ecoli) | Glycerol 3-phosphate + 0.14 Cis-hexadec-9-enoyl-[acyl-carrier protein] (n-C16:1) + 0.04 Myristoyl-ACP (n-C14:0ACP) + Cis-octadec-11-enoyl-[acyl-carrier protein] (n-C18:1) + 0.72 Palmitoyl-ACP (n-C16:0ACP) + 0.1 Cis-tetradec-7-enoyl-[acyl-carrier protein] (n-C14:1) -> 2 Acyl carrier protein + 0.02 Phosphatidate (E.coli) | cytosol | - | plsC and plsB | -
DASYN_EC: CDP-Diacylglycerol synthetase (Ecoli) | CTP + H+ + 0.02 Phosphatidate (E.coli) <-> 0.02 CDPdiacylglycerol (E coli) + Diphosphate | cytosol | - | cdsA | -
CDAPPA_EC: CDP-Diacylglycerol pyrophostatase (Ecoli) | 0.02 CDPdiacylglycerol (E coli) + H2O -> CMP + 2 H+ + 0.02 Phosphatidate (E.coli) | cytosol | - | cdh | -
PGSA_EC: Phosphatidylglycerol synthase (Ecoli) | 0.02 CDPdiacylglycerol (E coli) + Glycerol 3-phosphate <-> CMP + H+ + 0.02 Phosphatidylglycerophosphate (Ecoli) | cytosol | - | pgsA | -
PGPP_EC: Phosphatidylglycerol phosphate phosphatase (Ecoli) | H2O + 0.02 Phosphatidylglycerophosphate (Ecoli) -> 0.02 Phosphatidylglycerol (Ecoli) + Phosphate | cytosol | 3.1.3.27 | pgpA or pgpB | -
CLPNS_EC: Cardiolipin Synthase (E.coli) | 0.04 Phosphatidylglycerol (Ecoli) <-> 0.02 Cardiolipin (Ecoli) + Glycerol | cytosol | - | clsA | -
PSSA_EC: Phosphatidylserine syntase (Ecoli) | 0.02 CDPdiacylglycerol (E coli) + L-Serine <-> CMP + H+ + 0.02 Phosphatidylserine (Ecoli) | cytosol | - | pssA | -
PSD_EC: Phosphatidylserine decarboxylase (Ecoli) | H+ + 0.02 Phosphatidylserine (Ecoli) -> CO2 + 0.02 Phosphatidylethanolamine (ecoli) | cytosol | 4.1.1.65 | psd | -
C141SN: Fatty acid biosynthesis (n-C14:1) | Acetoacetyl-ACP + 16 H+ + 5 Malonyl-[acyl-carrier protein] + 11 NADPH -> 5 Acyl carrier protein + 5 CO2 + 6 H2O + 11 NADP+ + Cis-tetradec-7-enoyl-[acyl-carrier protein] (n-C14:1) | cytosol | - | fabB and fabZ and fabA and fabI and fabG | -
C160SN: Fatty acid biosynthesis (n-C16:0) | Acetoacetyl-ACP + 20 H+ + 6 Malonyl-[acyl-carrier protein] + 14 NADPH -> 6 Acyl carrier protein + 6 CO2 + 7 H2O + 14 NADP+ + Palmitoyl-ACP (n-C16:0ACP) | cytosol | - | (fabZ and fabF and fabI and fabG) or (fabB and fabZ and fabI and fabG) or (fabB and fabA and fabI and fabG) or (fabA and fabF and fabI and fabG) | -
C161SN: Fatty acid biosynthesis (n-C16:1) | Acetoacetyl-ACP + 19 H+ + 6 Malonyl-[acyl-carrier protein] + 13 NADPH -> 6 Acyl carrier protein + 6 CO2 + 7 H2O + Cis-hexadec-9-enoyl-[acyl-carrier protein] (n-C16:1) + 13 NADP+ | cytosol | - | fabB and fabZ and fabA and fabG and fabI | -
C181SN: Fatty acid biosynthesis (n-C18:1) | Acetoacetyl-ACP + 22 H+ + 7 Malonyl-[acyl-carrier protein] + 15 NADPH -> 7 Acyl carrier protein + 7 CO2 + 8 H2O + 15 NADP+ + Cis-octadec-11-enoyl-[acyl-carrier protein] (n-C18:1) | cytosol | - | fabB and fabZ and fabA and fabF and fabG and fabI | -
KAS16: 3-hydroxy-myristoyl-ACP synthesis | Dodecanoyl-ACP (n-C12:0ACP) + 2 H+ + Malonyl-[acyl-carrier protein] + NADPH -> (R)-3-Hydroxytetradecanoyl-[acyl-carrier protein] + Acyl carrier protein + CO2 + NADP+ | cytosol | - | (fabB and fabG) or (fabF and fabG) | -
KAS15: Beta-ketoacyl-ACP synthase (2) | Acetyl-CoA + H+ + Malonyl-[acyl-carrier protein] -> Acetoacetyl-ACP + CO2 + CoA | cytosol | 2.3.1.180 | fabH | -
MACPD: Malonyl-ACP decarboxylase | H+ + Malonyl-[acyl-carrier protein] -> Acetyl-ACP + CO2 | cytosol | 4.1.1.87 | fabB | -
FAO2: Fatty acid oxidation (n-C16:0) | ATP + 8 CoA + 7 FAD + 7 H2O + Hexadecanoate (n-C16:0) + 7 NAD+ -> 8 Acetyl-CoA + AMP + 7 FADH2 + 7 H+ + 7 NADH + Diphosphate | cytosol | - | fadD and fadA and fadE and fadB | -
FAO3: Fatty acid oxidation (octadecanoate) | ATP + 9 CoA + 8 FAD + 8 H2O + 8 NAD+ + Octadecanoate (n-C18:0) -> 9 Acetyl-CoA + AMP + 8 FADH2 + 8 H+ + 8 NADH + Diphosphate | cytosol | - | fadD and fadA and fadE and fadB | -

Genes: atoB, accA, accB, accC, accD, fabH, fabZ, fabF, fabG, fabI, fabB, fabA, cdh, cdsA, clsA, fabD, fadD, fadA, fadE, fadB, pgpA, pgpB, pgsA, plsC, plsB, psd, pssA